MNXR164347: L-tryptophan--[L-tryptophyl-carrier protein] ligase

Reaction: L-tryptophyl-5'-AMP + diphosphate = ATP + L-tryptophan
Mass and charge balanced.
Compounds:
- L-tryptophyl-5'-AMP (MNXM1100535; chebi:144939), C21H23N7O8P, charge -1, SMILES NC1=NC=NC2=C1N=CN2[C@@H]1O[C@H](COP(=O)([O-])OC(=O)[C@@H](N)CC2=CNC3=C2C=CC=C3)[C@@H](O)[C@H]1O
- diphosphate (MNXM11; chebi:33019), HO7P2, charge -3, SMILES [H]OP(=O)([O-])OP(=O)([O-])[O-]
- ATP (MNXM3; chebi:30616), C10H12N5O13P3, charge -4, SMILES NC1=NC=NC2=C1N=CN2[C@@H]1O[C@H](COP(=O)([O-])OP(=O)([O-])OP(=O)([O-])[O-])[C@@H](O)[C@H]1O
- L-tryptophan (MNXM741553; chebi:57912), C11H12N2O2, charge 0, SMILES [NH3+][C@@H](CC1=CNC2=C1C=CC=C2)C(=O)[O-]
EC numbers: 6.2.1.73 (L-tryptophan--[L-tryptophyl-carrier protein] ligase)

The same reaction in each source database:
- KEGG R12782: ATP + L-Tryptophan <=> Diphosphate + (L-Tryptophyl)adenylate
- MetaCyc RXN-19475: L-tryptophan + ATP + H+ => (L-tryptophanyl)adenylate + diphosphate
- Rhea 61792: L-tryptophan + ATP = L-tryptophyl-5'-AMP + diphosphate
- ModelSEED rxn45639: ATP + L-Tryptophan = PPi + (L-tryptophanyl)adenylate
